Compound: Encelin
KEGG compound C09404

[Properties]
  Formula: C15H16O3
  Exact mass: 244.1099
  Mol weight: 244.28

[Classification]
  Phytochemical compounds > Terpenoids > Sesquiterpenoids (C15) > Eudesmanes

[Cross-references]
  CAS: 15569-50-3
  PubChem: 11595
  KNApSAcK: C00003254
  NIKKAJI: J15.565I
